Equation: 2-methylpropane-1,2-diol + NAD(+) = 2-hydroxy-2-methylpropanal + NADH + H(+)
Participants:
- 2-methylpropane-1,2-diol: CHEBI:131845; formula C4H10O2, charge 0; SMILES CC(C)(O)CO
- NAD(+) [NAD(1−)]: CHEBI:57540; formula C21H26N7O14P2, charge -1; SMILES NC(=O)c1ccc[n+]([C@@H]2O[C@H](COP(=O)([O-])OP(=O)([O-])OC[C@H]3O[C@@H](n4cnc5c(N)ncnc54)[C@H](O)[C@@H]3O)[C@@H](O)[C@H]2O)c1
- 2-hydroxy-2-methylpropanal: CHEBI:131846; formula C4H8O2, charge 0; SMILES CC(C)(O)C=O
- NADH [NADH(2−)]: CHEBI:57945; formula C21H27N7O14P2, charge -2; SMILES NC(=O)C1=CN([C@@H]2O[C@H](COP(=O)([O-])OP(=O)([O-])OC[C@H]3O[C@@H](n4cnc5c(N)ncnc54)[C@H](O)[C@@H]3O)[C@@H](O)[C@H]2O)C=CC1
- H(+) [hydron]: CHEBI:15378; formula H, charge 1; SMILES [H+]
Reaction SMILES (left to right): CC(C)(O)CO.NC(=O)C1=CC=C[N+]([C@@H]2O[C@H](COP(=O)([O-])OP(=O)([O-])OC[C@H]3O[C@@H](N4C=NC5=C4N=CN=C5N)[C@H](O)[C@@H]3O)[C@@H](O)[C@H]2O)=C1>>[H]C(=O)C(C)(C)O.NC(=O)C1=CN([C@@H]2O[C@H](COP(=O)([O-])OP(=O)([O-])OC[C@H]3O[C@@H](N4C=NC5=C4N=CN=C5N)[C@H](O)[C@@H]3O)[C@@H](O)[C@H]2O)C=CC1.[H+]
Status: approved, chemically balanced.
Specific form of: a primary alcohol + NAD(+) = an aldehyde + NADH + H(+) (RHEA:10736)

Enzymes curated in Swiss-Prot (1 proteins, 1 organisms):
- Mycolicibacterium austroafricanum (Mycobacterium austroafricanum): mpdB (Q3YAT3; experimental; PMID:16622053)

Literature: PMID:16622053, PMID:25576605

Enzyme classification: EC 1.1.1.400, 2-methyl-1,2-propanediol dehydrogenase
Gene Ontology function: GO:0004022 alcohol dehydrogenase (NAD+) activity
Cross-references: MetaCyc RXN-17602; KEGG R11338
Rhea entry RHEA:23552.
